Organism: Eremothecium gossypii (strain ATCC 10895 / CBS 109.51 / FGSC 9923 / NRRL Y-1056) (Yeast) (Ashbya gossypii)

Member: 2,5-diamino-6-ribosylamino-4(3H)-pyrimidinone 5'-phosphate reductase, gene RIB7 (AER037C), UniProt Q757H6, EC 1.1.1.302
  2,5-diamino-6-(1-D-ribitylamino)pyrimidin-4(3H)-one 5'-phosphate + NADP(+) = 2,5-diamino-6-(1-D-ribosylamino)pyrimidin-4(3H)-one 5'-phosphate + NADPH + H(+) [RHEA:27278]
  2,5-diamino-6-(1-D-ribitylamino)pyrimidin-4(3H)-one 5'-phosphate + NAD(+) = 2,5-diamino-6-(1-D-ribosylamino)pyrimidin-4(3H)-one 5'-phosphate + NADH + H(+) [RHEA:27274]

Pathway: riboflavin biosynthesis (cofactor biosynthesis) in Eremothecium gossypii (strain ATCC 10895 / CBS 109.51 / FGSC 9923 / NRRL Y-1056) (Yeast) (Ashbya gossypii).
